Ortholog: BCL2/adenovirus E1B 19 kDa protein-interacting protein 3-like
KEGG ortholog K15465
Symbol: BNIP3L

Pathways:
  Mitophagy - animal (map04137)

Functional classification:
  KEGG Orthology (KO) > Brite Hierarchies > Protein families: genetic information processing > Membrane trafficking
  KEGG Orthology (KO) > Brite Hierarchies > Protein families: genetic information processing > Mitochondrial biogenesis
  KEGG Orthology (KO) > Brite Hierarchies > Protein families: signaling and cellular processes > Transporters
  Membrane trafficking > Autophagy > Mitophagy > Cargo receptors
  Mitochondrial biogenesis > Mitochondrial quality control factors > Mitophagy factors > Parkin-independent mechanism factors
  Transporters > Other transporters > Pores ion channels

Genes in model organisms:
  Homo sapiens (human): BNIP3L
  Mus musculus (house mouse): Bnip3l-ps, Bnip3l
  Rattus norvegicus (rat): Bnip3l
  Danio rerio (zebrafish): bnip3la, bnip3lb

Cross-references:
  TC: 1.A.20.1.2

References:
  Gustafsson AB. Bnip3 as a dual regulator of mitochondrial turnover and cell death in the myocardium. Pediatr Cardiol 32:267-74 (2011) doi:10.1007/s00246-010-9876-5
  Kitamura N et al. Mieap, a p53-inducible protein, controls mitochondrial quality by repairing or eliminating unhealthy mitochondria. PLoS One 6:e16060 (2011) doi:10.1371/journal.pone.0016060
